Nitric oxide signalling in the brain and its control of bodily functions
Nitric oxide signalling in the brain and its control of bodily functions. Konstantina Chachlaki, et al. Br J Pharmacol. 2020 Dec;177(24):5437-5458. PMC7707094, F2

Schematic representation of the NO/cGMP signalling pathway. (a) The translocation of nNOS from the cytosol to the membrane, its physical interaction with the NR2B subunit of the NMDA receptor (NMDA‐R) via PDZ domains (blue rectangles) involves the postsynaptic density 95 (PSD‐95) scaffolding protein and the assembly of a ternary complex nNOS/PSD‐95/NMDA receptor. Binding of glutamate to the NMDA receptor allows Ca+2 entry into the neuron. Ca+2 influx activates nNOS α through calmodulin (CaM) binding leading to the production of NO, which is formed enzymically from L‐arginine (L‐Arg) in equimolar amounts with L‐citrulline (L‐Cit). In parallel, membrane‐tethered nNOS is also subjected to posttranscriptional modifications (such as phosphorylation via Akt) that modulates its catalytic activity (Adak et al., ; Guerra et al., ; Rameau et al., ). (b) NO is a highly soluble and membrane permeable neurotransmitter. Upon binding to NO‐sensitive guanylate cyclase, NO induces a conformational change resulting in the activation of the enzyme and the subsequent conversion of GTP to cGMP. The newly produced cGMP can interact with various intracellular proteins, including cGMP‐binding PDE, cGMP‐gated cation channels (CNGs), and PKG, triggering the phosphorylation of many different substrates. The NO/cGMP pathway is thus implicated in multiple distinct physiological processes such as cytoskeletal organization, Ca2+ release from intracellular stores, and differentiation/proliferation of vascular smooth muscle
